UDP-N-acetyl-alpha-D-glucosamine biosynthesis in Shewanella putrefaciens (strain CN-32 / ATCC BAA-453)

Class: Nucleotide-sugar biosynthesis

Sub-pathway: N-acetyl-alpha-D-glucosamine 1-phosphate from alpha-D-glucosamine 6-phosphate (route II)
Step 2 of 2: Bifunctional protein GlmU, gene glmU (Sputcn32_3954), UniProt A4YCH6, EC 2.7.7.23, 2.3.1.157
  alpha-D-glucosamine 1-phosphate + acetyl-CoA = N-acetyl-alpha-D-glucosamine 1-phosphate + CoA + H(+) [RHEA:13725]
  N-acetyl-alpha-D-glucosamine 1-phosphate + UTP + H(+) = UDP-N-acetyl-alpha-D-glucosamine + diphosphate [RHEA:13509]
  Cofactors: Mg(2+)
  Location: Cytoplasm
  Evidence for the pathway: by sequence model

Sub-pathway: UDP-N-acetyl-alpha-D-glucosamine from N-acetyl-alpha-D-glucosamine 1-phosphate
Step 1 of 1: Bifunctional protein GlmU, gene glmU (Sputcn32_3954), UniProt A4YCH6, EC 2.7.7.23, 2.3.1.157
  alpha-D-glucosamine 1-phosphate + acetyl-CoA = N-acetyl-alpha-D-glucosamine 1-phosphate + CoA + H(+) [RHEA:13725]
  N-acetyl-alpha-D-glucosamine 1-phosphate + UTP + H(+) = UDP-N-acetyl-alpha-D-glucosamine + diphosphate [RHEA:13509]
  Cofactors: Mg(2+)
  Location: Cytoplasm
  Function: Catalyzes the last two sequential reactions in the de novo biosynthetic pathway for UDP-N-acetylglucosamine (UDP-GlcNAc). The C-terminal domain catalyzes the transfer of acetyl group from acetyl coenzyme A to glucosamine-1-phosphate (GlcN-1-P) to produce N-acetylglucosamine-1-phosphate (GlcNAc-1-P), which is converted into UDP-GlcNAc by the transfer of uridine 5-monophosphate (from uridine 5-triphosphate), a reaction catalyzed by the N-terminal domain.
  Evidence for the pathway: by sequence model
